Organism: Mus musculus
Source: CORUM
Purification: anti bait coimmunoprecipitation
Reference: PMID 15864310

Subunits (2):
- Map3k5 (mitogen-activated protein kinase kinase kinase 5): Mitogen-activated protein kinase kinase kinase 5
- Traf6 (TNF receptor-associated factor 6): TNF receptor-associated factor 6

Complex: Ask1-Traf6 complex, LPS induced
ASK1 formed a complex with TRAF6 in response to LPS (lipopolysaccharide), and this complex formation and subsequent ASK1 activation required LPS-induced production of reactive oxygen species (ROS).
Functions: immune response
